Drug: Porfiromycin (USAN/INN)
KEGG drug D05572

[Properties]
  Formula: C16H20N4O5
  Exact mass: 348.1434
  Mol weight: 348.35

[Efficacy]
  Antibacterial, Antineoplastic

[Comment]
  Porfiromycin is a Mitomycin C derivative.
  DNA synthesis inhibitor

[Cross-references]
  CAS: 801-52-5
  PubChem: 47207236
  ChEBI: 208611
  LigandBox: D05572
  NIKKAJI: J100.940K
